Protein complexes predicted from mass spectrometry experiments, hu.MAP 3.0, confidence level 2 of 6 (1 is the highest)
Organism: Homo sapiens
Each line gives the genes, then the name.

OPRPN, SLC5A4 -> Complex 07109.1
AHCYL1, AHCYL2, PITX2 -> Complex 07110.1
FOXD2, FOXD4L6, FBN3, THNSL1 -> Complex 07111.1
ITGB5, PCSK9, TOR3A -> Complex 07112.1
MCM4, MCM7, MCM2, MCM6, MCMBP, TIMELESS -> Complex 07113.1
SORBS3, ADORA1 -> Complex 07114.1
HNRNPC, HNRNPA1, HNRNPH3, ILF2, ILF3, ELAVL2, PUM1, ELAVL1, HNRNPUL2, PUM2, ZFR, HNRNPAB, FAM120A, RALY, PAIP2B -> Complex 07115.1
ZNF823, ART1, ZNF699, OR5C1, FAM81A, OR52B2 -> Complex 07116.1
PSMD9, CORO1A, TJAP1, POC1A, CORO1B -> Complex 07117.1
FGF3, TMED10, CTXN1, TMED1, GOLGB1, TMED2, TMED4, TMED9, CHST8, TMED5, TMED3, LIPG -> Complex 07118.1
C5, RBP4, SERPINF2, SAA2, SAA4, UBE2U -> Complex 07119.1
INSIG1, TSPAN12, CHRNA4, LMBR1L, TMEM117, GPR27 -> Complex 07120.1
HOXB7, ERBIN, CCDC106 -> Complex 07121.1
CBX7, P35226, PCGF2, PHC1, CBX2, SFMBT2, PHC2, PHC3, SCMH1, SCML1 -> Complex 07122.1
NID2, LAMA4, PILRA -> Complex 07123.1
C1orf226, NOS1AP, PRPF40A, CSNK2A1, AKAP17A, NKAP, ZCCHC10, ZCCHC17, PHRF1 -> Complex 07124.1
C8A, CCR1, SPRR2A, INPP1, EPHX3, CWH43 -> Complex 07125.1
NIPAL1, SLC67A2, CCDC126, TMEM248 -> Complex 07126.1
CHTF8, RFC4, RFC5, RFC3, CHTF18, ATAD5, DSCC1 -> Complex 07127.1
OGA, DEPDC5, NPRL3, SAMTOR, NPRL2 -> Complex 07128.1
P51784, TCEAL1, TCEAL4, SBNO2 -> Complex 07129.1
XRCC6, XRCC5, WRN, PAXX -> Complex 07130.1
AFP, HIBADH, DCUN1D4 -> Complex 07131.1
UTP25, THAP3, IMP3 -> Complex 07132.1
ODF2, ODAD1 -> Complex 07133.1
GCAT, CYP24A1, MICB -> Complex 07134.1
SP4, EMX2, VRK3 -> Complex 07135.1
MAPK8IP2, TTLL4, MAPK8IP3, MAPK8IP1 -> Complex 07136.1
PGRMC2, PARP16 -> Complex 07137.1
CYP2J2, MINDY2, CADPS -> Complex 07138.1
ZKSCAN1, SCAND1, ZNF446 -> Complex 07139.1
SLIT3, HOXC6, CCL3, EMX1, BEX4, HS3ST3B1 -> Complex 07140.1
GYPB, PTAFR, BZW1, NOP9, IPO9, SEC62, EIF2B3, EIF2B4 -> Complex 07141.1
ZNF780A, ZNF253, ZNF528, ZNF324B -> Complex 07142.1
DDX6, PNRC1, EDC4, PRAG1, DCP2, DCP1B, EDC3, DCP1A -> Complex 07143.1
SLC17A2, ABCD4, KCNT2, UBQLN2 -> Complex 07144.1
GAL, PITPNA, HSDL1 -> Complex 07145.1
CHRNA1, DST, ZDHHC9 -> Complex 07146.1
ODC1, RGN, OAZ3 -> Complex 07147.1
TMEM169, ATP23 -> Complex 07148.1
